Lipopolysaccharides (part 5 of 46)
Homo sapiens, Comparative Toxicogenomics Database, MeSH D008070

- [S-(1,2-dichlorovinyl)cysteine affects the susceptibility to Lipopolysaccharides] which results in increased expression of CAMSAP3 mRNA (PMID 35811015)
- [S-(1,2-dichlorovinyl)cysteine co-treated with Lipopolysaccharides] results in decreased expression of CAMSAP3 mRNA (PMID 35811015)
- S-(1,2-dichlorovinyl)cysteine inhibits the reaction [Lipopolysaccharides results in decreased expression of CAPN5 mRNA] (PMID 35811015)
- [S-(1,2-dichlorovinyl)cysteine affects the susceptibility to Lipopolysaccharides] which results in increased expression of CAPN9 mRNA (PMID 35811015)
- [S-(1,2-dichlorovinyl)cysteine co-treated with Lipopolysaccharides] results in increased expression of CAPN9 mRNA (PMID 35811015)
- [S-(1,2-dichlorovinyl)cysteine affects the susceptibility to Lipopolysaccharides] which results in increased expression of CAPRIN2 mRNA (PMID 35811015)
- [S-(1,2-dichlorovinyl)cysteine co-treated with Lipopolysaccharides] results in decreased expression of CAPRIN2 mRNA (PMID 35811015)
- [S-(1,2-dichlorovinyl)cysteine affects the susceptibility to Lipopolysaccharides] which results in increased expression of CAPS2 mRNA (PMID 35811015)
- S-(1,2-dichlorovinyl)cysteine inhibits the reaction [Lipopolysaccharides results in increased expression of CAPSL mRNA] (PMID 35811015)
- CARD10 protein affects the reaction [Lipopolysaccharides results in increased localization of RELA protein] (PMID 24863965)
- [S-(1,2-dichlorovinyl)cysteine affects the susceptibility to Lipopolysaccharides] which results in increased expression of CARD10 mRNA (PMID 35811015)
- [S-(1,2-dichlorovinyl)cysteine co-treated with Lipopolysaccharides] results in decreased expression of CARD11 mRNA (PMID 35811015)
- [S-(1,2-dichlorovinyl)cysteine affects the susceptibility to Lipopolysaccharides] which results in increased expression of CARNS1 mRNA (PMID 35811015)
- [S-(1,2-dichlorovinyl)cysteine co-treated with Lipopolysaccharides] results in decreased expression of CARNS1 mRNA (PMID 35811015)
- [S-(1,2-dichlorovinyl)cysteine affects the susceptibility to Lipopolysaccharides] which results in increased expression of CARS1P2 mRNA (PMID 35811015)
- [S-(1,2-dichlorovinyl)cysteine co-treated with Lipopolysaccharides] results in decreased expression of CARS1P2 mRNA (PMID 35811015)
- [Acetaminophen co-treated with Lipopolysaccharides] results in decreased expression of CARS2 mRNA (PMID 31059760)
- [S-(1,2-dichlorovinyl)cysteine affects the susceptibility to Lipopolysaccharides] which results in increased expression of CASC15 mRNA (PMID 35811015)
- [S-(1,2-dichlorovinyl)cysteine affects the susceptibility to Lipopolysaccharides] which results in increased expression of CASC19 mRNA (PMID 35811015)
- [S-(1,2-dichlorovinyl)cysteine affects the susceptibility to Lipopolysaccharides] which results in increased expression of CASC2 mRNA (PMID 35811015)
- 2,5-dimethyl-4-benzoquinone inhibits the reaction [Lipopolysaccharides results in increased expression of CASP1 protein] (PMID 31935363)
- 2-chloro-5-nitrobenzanilide inhibits the reaction [Cannabidiol inhibits the reaction [Lipopolysaccharides results in increased activity of CASP1 protein]] (PMID 34269108)
- 2-tert-butyl-4-quinone inhibits the reaction [Lipopolysaccharides results in increased expression of CASP1 protein] (PMID 31935363)
- 3-methyladenine promotes the reaction [[Acrolein co-treated with Lipopolysaccharides] results in increased cleavage of CASP1 protein] (PMID 30205151)
- acanthoic acid inhibits the reaction [[Ethanol co-treated with Lipopolysaccharides] results in increased expression of CASP1 mRNA] (PMID 28964808)
- Acetylcysteine inhibits the reaction [[Acrolein co-treated with Lipopolysaccharides] results in increased cleavage of CASP1 protein] (PMID 30205151)
- Acetylcysteine inhibits the reaction [Acrolein promotes the reaction [Lipopolysaccharides results in increased expression of and results in increased cleavage of CASP1 protein]] (PMID 36055550)
- Acetylcysteine inhibits the reaction [[Cadmium Chloride co-treated with Lipopolysaccharides] results in increased cleavage of CASP1 protein] (PMID 26809137)
- Acetylcysteine inhibits the reaction [[Lipopolysaccharides co-treated with Adenosine Triphosphate] results in increased expression of CASP1 protein] (PMID 34217685)
- Acetylcysteine inhibits the reaction [Lipopolysaccharides promotes the reaction [Acrolein results in increased expression of and results in increased cleavage of CASP1 protein]] (PMID 36055550)
- Acetylcysteine inhibits the reaction [Lipopolysaccharides results in increased expression of CASP1 protein] (PMID 34791735)
- [Acrolein co-treated with Lipopolysaccharides] results in increased cleavage of CASP1 protein (PMID 30205151)
- Acrolein promotes the reaction [Lipopolysaccharides results in increased expression of and results in increased cleavage of CASP1 protein] (PMID 36055550)
- [Adenosine Triphosphate co-treated with Lipopolysaccharides] results in increased expression of CASP1 mRNA (PMID 24149798)
- [Adenosine Triphosphate co-treated with Lipopolysaccharides] results in increased secretion of and results in increased activity of CASP1 protein (PMID 24149798)
- AM 251 inhibits the reaction [Cannabidiol inhibits the reaction [Lipopolysaccharides results in increased expression of CASP1 protein]] (PMID 34269108)
- belnacasan inhibits the reaction [[Acrolein co-treated with Lipopolysaccharides] results in increased cleavage of CASP1 protein] (PMID 30205151)
- [Cadmium Chloride co-treated with Lipopolysaccharides] results in increased cleavage of CASP1 protein (PMID 26809137)
- [Calcitriol co-treated with Tetradecanoylphorbol Acetate co-treated with Lipopolysaccharides] affects the expression of and affects the activity of CASP1 protein (PMID 26091108)
- [Calcitriol co-treated with Tetradecanoylphorbol Acetate co-treated with Lipopolysaccharides co-treated with Nanotubes, Carbon] affects the expression of CASP1 mRNA (PMID 26091108)
- Cannabidiol inhibits the reaction [Lipopolysaccharides results in increased activity of CASP1 protein] (PMID 34269108)
- Cannabidiol inhibits the reaction [Lipopolysaccharides results in increased expression of CASP1 protein] (PMID 34269108)
- CASP1 protein affects the reaction [[Lipopolysaccharides co-treated with Alum Compounds] results in increased cleavage of and results in increased secretion of IL1B protein] (PMID 18604214)
- CASP1 protein affects the reaction [[Lipopolysaccharides co-treated with [Aluminum Hydroxide co-treated with Magnesium Hydroxide]] results in increased cleavage of and results in increased secretion of IL1B protein] (PMID 18604214)
- CASP1 protein affects the reaction [[Lipopolysaccharides co-treated with Silicon Dioxide] results in increased cleavage of and results in increased secretion of IL1B protein] (PMID 18604214)
- Coal Tar promotes the reaction [Lipopolysaccharides results in increased expression of CASP1 protein] (PMID 30698909)
- cordycepin inhibits the reaction [Lipopolysaccharides results in increased expression of CASP1 mRNA] (PMID 28962083)
- [Ethanol co-treated with Lipopolysaccharides] results in increased expression of CASP1 mRNA (PMID 28964808)
- fraxinellone inhibits the reaction [[Lipopolysaccharides co-treated with Adenosine Triphosphate] results in increased activity of CASP1 protein] (PMID 25448682)
- [IL13 protein co-treated with IL4 protein co-treated with Nanotubes, Carbon] inhibits the reaction [[Calcitriol co-treated with Tetradecanoylphorbol Acetate co-treated with Lipopolysaccharides] affects the expression of CASP1 protein] (PMID 26091108)
- [IL13 protein co-treated with IL4 protein] inhibits the reaction [[Calcitriol co-treated with Tetradecanoylphorbol Acetate co-treated with Lipopolysaccharides] affects the expression of CASP1 protein] (PMID 26091108)
- IL13 protein inhibits the reaction [[Calcitriol co-treated with Tetradecanoylphorbol Acetate co-treated with Lipopolysaccharides] affects the expression of CASP1 protein] (PMID 26091108)
- [IL4 protein co-treated with IL13 protein] inhibits the reaction [Nanotubes, Carbon promotes the reaction [[Calcitriol co-treated with Tetradecanoylphorbol Acetate co-treated with Lipopolysaccharides co-treated with Nanotubes, Carbon] affects the expression of CASP1 mRNA]] (PMID 26091108)
- IL4 protein inhibits the reaction [Nanotubes, Carbon promotes the reaction [[Calcitriol co-treated with Tetradecanoylphorbol Acetate co-treated with Lipopolysaccharides co-treated with Nanotubes, Carbon] affects the expression of CASP1 mRNA]] (PMID 26091108)
- imeglimin inhibits the reaction [Lipopolysaccharides results in increased expression of CASP1 mRNA] (PMID 38677784)
- [Irinotecan co-treated with Lipopolysaccharides] results in increased cleavage of CASP1 protein (PMID 26431797)
- JAK1 protein affects the reaction [[Calcitriol co-treated with Tetradecanoylphorbol Acetate co-treated with Lipopolysaccharides] affects the expression of and affects the activity of CASP1 protein] (PMID 26091108)
- KN 62 inhibits the reaction [[Lipopolysaccharides co-treated with Adenosine Triphosphate] results in increased cleavage of CASP1 protein] (PMID 26586371)
- Leflunomide inhibits the reaction [[IL13 protein co-treated with IL4 protein] inhibits the reaction [[Calcitriol co-treated with Tetradecanoylphorbol Acetate co-treated with Lipopolysaccharides] affects the expression of and affects the activity of CASP1 protein]] (PMID 26091108)
- [Lipopolysaccharides co-treated with Adenosine Triphosphate] results in increased activity of CASP1 protein (PMID 25448682)
- [Lipopolysaccharides co-treated with Adenosine Triphosphate] results in increased cleavage of and results in increased secretion of CASP1 protein (PMID 38135199)
- [Lipopolysaccharides co-treated with Adenosine Triphosphate] results in increased cleavage of CASP1 protein (PMID 18604214, 26431797, 26586371)
- [Lipopolysaccharides co-treated with Adenosine Triphosphate] results in increased expression of and results in increased cleavage of CASP1 protein (PMID 35131329)
- [Lipopolysaccharides co-treated with Adenosine Triphosphate] results in increased expression of CASP1 protein (PMID 34217685, 36847822)
- [Lipopolysaccharides co-treated with Silicon Dioxide] results in increased cleavage of CASP1 protein (PMID 18604214)
- [Lipopolysaccharides co-treated with Uric Acid] results in increased cleavage of CASP1 protein (PMID 18604214)
- Lipopolysaccharides inhibits the reaction [swietenine inhibits the reaction [Glucose results in increased expression of CASP1 protein]] (PMID 36066211)
- Lipopolysaccharides promotes the reaction [Acrolein results in increased expression of and results in increased cleavage of CASP1 protein] (PMID 36055550)
- Lipopolysaccharides promotes the reaction [Coal Tar results in increased expression of CASP1 protein modified form] (PMID 30698909)
- Lipopolysaccharides promotes the reaction [Glucose results in increased expression of CASP1 protein] (PMID 36066211)
- Lipopolysaccharides results in increased expression of and results in increased cleavage of CASP1 protein (PMID 36055550)
- Luteolin inhibits the reaction [[Lipopolysaccharides co-treated with Adenosine Triphosphate] results in increased expression of CASP1 protein] (PMID 34217685)
- malvidin inhibits the reaction [[Lipopolysaccharides co-treated with Adenosine Triphosphate] results in increased cleavage of and results in increased secretion of CASP1 protein] (PMID 38135199)
- MitoTEMPO inhibits the reaction [[Cadmium Chloride co-treated with Lipopolysaccharides] results in increased cleavage of CASP1 protein] (PMID 26809137)
- Nanotubes, Carbon promotes the reaction [[Calcitriol co-treated with Tetradecanoylphorbol Acetate co-treated with Lipopolysaccharides co-treated with Nanotubes, Carbon] affects the expression of CASP1 mRNA] (PMID 26091108)
- NLRP3 protein affects the reaction [[Acrolein co-treated with Lipopolysaccharides] results in increased cleavage of CASP1 protein] (PMID 30205151)
- NLRP3 protein promotes the reaction [[Cadmium Chloride co-treated with Lipopolysaccharides] results in increased cleavage of CASP1 protein] (PMID 26809137)
- phenylbenzoquinone inhibits the reaction [Lipopolysaccharides results in increased expression of CASP1 protein] (PMID 31935363)
- puerarin inhibits the reaction [Lipopolysaccharides results in increased cleavage of CASP1 protein] (PMID 35331853)
- Quercetin inhibits the reaction [Lipopolysaccharides results in increased expression of CASP1 protein] (PMID 34791735)
- Quercetin promotes the reaction [Acetylcysteine inhibits the reaction [Lipopolysaccharides results in increased expression of CASP1 protein]] (PMID 34791735)
- Resveratrol inhibits the reaction [[Adenosine Triphosphate co-treated with Lipopolysaccharides] results in increased expression of CASP1 mRNA] (PMID 24149798)
- Resveratrol inhibits the reaction [[Adenosine Triphosphate co-treated with Lipopolysaccharides] results in increased secretion of and results in increased activity of CASP1 protein] (PMID 24149798)
- Sirolimus inhibits the reaction [[Acrolein co-treated with Lipopolysaccharides] results in increased cleavage of CASP1 protein] (PMID 30205151)
- thymoquinone inhibits the reaction [Lipopolysaccharides results in increased expression of CASP1 protein] (PMID 31935363)
- tyrosyl-valyl-alanyl-aspartic acid fluoromethyl ketone analog inhibits the reaction [[Cadmium Chloride co-treated with Lipopolysaccharides] results in increased cleavage of CASP1 protein] (PMID 26809137)
- ubiquinone-O inhibits the reaction [[Lipopolysaccharides co-treated with Adenosine Triphosphate] results in increased expression of CASP1 protein] (PMID 36847822)
- [usnic acid co-treated with Lipopolysaccharides] results in decreased expression of CASP10 mRNA (PMID 22777745)
- 4-phenylbutyric acid inhibits the reaction [Lipopolysaccharides results in increased expression of CASP12 protein] (PMID 28245985)
- 2,5-dimethyl-4-benzoquinone inhibits the reaction [Lipopolysaccharides results in increased expression of CASP3 protein] (PMID 31935363)
- 2-tert-butyl-4-quinone inhibits the reaction [Lipopolysaccharides results in increased expression of CASP3 protein] (PMID 31935363)
- 6-chloro-2,3,4,9-tetrahydro-1H-carbazole-1-carboxamide inhibits the reaction [catalpol inhibits the reaction [Lipopolysaccharides results in increased cleavage of CASP3 protein]] (PMID 37436358)
- alpha-cyano-(3,4-dihydroxy)-N-benzylcinnamide promotes the reaction [daphnetin inhibits the reaction [Lipopolysaccharides results in increased cleavage of CASP3 protein]] (PMID 37209277)
- benzyloxycarbonyl-isoleucyl-glutamyl(O-tert-butyl)-alanyl-leucinal inhibits the reaction [Lipopolysaccharides results in increased ubiquitination of and results in increased degradation of and results in decreased activity of CASP3 protein] (PMID 15454145)
- catalpol inhibits the reaction [Lipopolysaccharides results in increased cleavage of CASP3 protein] (PMID 37436358)
- daphnetin inhibits the reaction [Lipopolysaccharides results in increased cleavage of CASP3 protein] (PMID 37209277)
- Dithiothreitol inhibits the reaction [[NOS2 protein results in increased abundance of Nitric Oxide] inhibits the reaction [Lipopolysaccharides results in increased activity of CASP3 protein]] (PMID 9755104)
- HDAC5 protein inhibits the reaction [semaglutide inhibits the reaction [Lipopolysaccharides results in increased cleavage of CASP3 protein]] (PMID 36075570)
- HOXA-AS2 inhibits the reaction [Lipopolysaccharides results in increased cleavage of CASP3 protein] (PMID 32048402)
- Lipopolysaccharides results in increased ubiquitination of and results in increased degradation of and results in decreased activity of CASP3 protein (PMID 15454145)
- MIR106B mRNA inhibits the reaction [HOXA-AS2 inhibits the reaction [Lipopolysaccharides results in increased cleavage of CASP3 protein]] (PMID 32048402)
- MIR152 mRNA affects the reaction [Lipopolysaccharides results in increased cleavage of CASP3 protein] (PMID 32583487)
- MIR22 inhibits the reaction [Quercetin inhibits the reaction [Lipopolysaccharides results in increased cleavage of CASP3 protein]] (PMID 32329368)
- NEAT1 affects the reaction [Lipopolysaccharides results in increased cleavage of CASP3 protein] (PMID 34687491)
- [NOS2 protein results in increased abundance of Nitric Oxide] inhibits the reaction [Lipopolysaccharides results in increased activity of CASP3 protein] (PMID 9755104)
- phenylbenzoquinone inhibits the reaction [Lipopolysaccharides results in increased expression of CASP3 protein] (PMID 31935363)
- Quercetin inhibits the reaction [Lipopolysaccharides results in increased cleavage of CASP3 protein] (PMID 17929310, 32329368)
- REG3A protein inhibits the reaction [daphnetin inhibits the reaction [Lipopolysaccharides results in increased cleavage of CASP3 protein]] (PMID 37209277)
- Resveratrol inhibits the reaction [Lipopolysaccharides results in increased cleavage of CASP3 protein] (PMID 17929310)
- semaglutide inhibits the reaction [Lipopolysaccharides results in increased cleavage of CASP3 protein] (PMID 36075570)
- SIRT1 protein affects the reaction [catalpol inhibits the reaction [Lipopolysaccharides results in increased cleavage of CASP3 protein]] (PMID 37436358)
- [Tetradecanoylphorbol Acetate co-treated with Calcimycin] inhibits the reaction [semaglutide inhibits the reaction [Lipopolysaccharides results in increased cleavage of CASP3 protein]] (PMID 36075570)
- thymoquinone inhibits the reaction [Lipopolysaccharides results in increased expression of CASP3 protein] (PMID 31935363)
- TLR4 protein inhibits the reaction [NEAT1 affects the reaction [Lipopolysaccharides results in increased cleavage of CASP3 protein]] (PMID 34687491)
- [Adenosine Triphosphate co-treated with Lipopolysaccharides] results in increased expression of CASP4 mRNA (PMID 24149798)
- [Adenosine Triphosphate co-treated with Lipopolysaccharides] results in increased secretion of and results in increased activity of CASP4 protein (PMID 24149798)
- Resveratrol inhibits the reaction [[Adenosine Triphosphate co-treated with Lipopolysaccharides] results in increased expression of CASP4 mRNA] (PMID 24149798)
- Resveratrol inhibits the reaction [[Adenosine Triphosphate co-treated with Lipopolysaccharides] results in increased secretion of and results in increased activity of CASP4 protein] (PMID 24149798)
- [S-(1,2-dichlorovinyl)cysteine affects the susceptibility to Lipopolysaccharides] which results in increased expression of CASP5 mRNA (PMID 35811015)
- [S-(1,2-dichlorovinyl)cysteine co-treated with Lipopolysaccharides] results in increased expression of CASP5 mRNA (PMID 35811015)
- Acetylcysteine inhibits the reaction [Lipopolysaccharides results in increased activity of CASP9 protein] (PMID 20848084)
- HOXA-AS2 inhibits the reaction [Lipopolysaccharides results in increased cleavage of CASP9 protein] (PMID 32048402)
- MIR106B mRNA inhibits the reaction [HOXA-AS2 inhibits the reaction [Lipopolysaccharides results in increased cleavage of CASP9 protein]] (PMID 32048402)
- MIR22 inhibits the reaction [Quercetin inhibits the reaction [Lipopolysaccharides results in increased cleavage of CASP9 protein]] (PMID 32329368)
- Quercetin inhibits the reaction [Lipopolysaccharides results in increased cleavage of CASP9 protein] (PMID 32329368)
- [S-(1,2-dichlorovinyl)cysteine affects the susceptibility to Lipopolysaccharides] which results in increased expression of CASS4 mRNA (PMID 35811015)
- [S-(1,2-dichlorovinyl)cysteine co-treated with Lipopolysaccharides] results in decreased expression of CASS4 mRNA (PMID 35811015)
- [Acetaminophen co-treated with Lipopolysaccharides] results in decreased expression of CAT mRNA (PMID 31059760)
- [Dehydroascorbic Acid co-treated with Lipopolysaccharides] results in increased expression of CAT protein (PMID 20166893)
- [Lipopolysaccharides co-treated with CAT protein] results in increased stability of PTGS2 protein (PMID 10899936)
- monophosphoryl lipid A inhibits the reaction [USP18 protein inhibits the reaction [Lipopolysaccharides results in decreased activity of CAT protein]] (PMID 33930521)
- Plant Extracts affects the reaction [Lipopolysaccharides affects the expression of CAT mRNA] (PMID 28070326)
- USP18 protein inhibits the reaction [Lipopolysaccharides results in decreased activity of CAT protein] (PMID 33930521)
- CAV1 mutant form promotes the reaction [Lipopolysaccharides results in increased expression of CYBB mRNA] (PMID 24835767)
- CAV1 mutant form promotes the reaction [Lipopolysaccharides results in increased expression of NOX1 mRNA] (PMID 24835767)
- CAV1 mutant form promotes the reaction [Lipopolysaccharides results in increased expression of NOX4 mRNA] (PMID 24835767)
- Lipopolysaccharides results in increased phosphorylation of and affects the localization of CAV1 protein (PMID 26357463)
- [NAT10 protein affects the susceptibility to Lipopolysaccharides] which affects the expression of CAV1 mRNA (PMID 35877022)
- [S-(1,2-dichlorovinyl)cysteine affects the susceptibility to Lipopolysaccharides] which results in increased expression of CAV1 mRNA (PMID 35811015)
- [S-(1,2-dichlorovinyl)cysteine co-treated with Lipopolysaccharides] results in decreased expression of CAV1 mRNA (PMID 35811015)
- [S-(1,2-dichlorovinyl)cysteine affects the susceptibility to Lipopolysaccharides] which results in increased expression of CAV2 mRNA (PMID 35811015)
- [NAT10 protein affects the susceptibility to Lipopolysaccharides] which affects the expression of CAVIN1 mRNA (PMID 35877022)
- [S-(1,2-dichlorovinyl)cysteine affects the susceptibility to Lipopolysaccharides] which results in increased expression of CAVIN1 mRNA (PMID 35811015)
- [S-(1,2-dichlorovinyl)cysteine co-treated with Lipopolysaccharides] results in decreased expression of CAVIN2 mRNA (PMID 35811015)
- [S-(1,2-dichlorovinyl)cysteine co-treated with Lipopolysaccharides] results in decreased expression of CAVIN3 mRNA (PMID 35811015)
- [S-(1,2-dichlorovinyl)cysteine affects the susceptibility to Lipopolysaccharides] which results in increased expression of CBFA2T3 mRNA (PMID 35811015)
- [S-(1,2-dichlorovinyl)cysteine co-treated with Lipopolysaccharides] results in decreased expression of CBFA2T3 mRNA (PMID 35811015)
- CBR1 protein modified form inhibits the reaction [Lipopolysaccharides results in increased expression of IL1B mRNA] (PMID 25818598)
- CBR1 protein modified form inhibits the reaction [Lipopolysaccharides results in increased expression of IL6 mRNA] (PMID 25818598)
- CBR1 protein modified form inhibits the reaction [Lipopolysaccharides results in increased expression of NOS2 protein] (PMID 25818598)
- CBR1 protein modified form inhibits the reaction [Lipopolysaccharides results in increased expression of PTGS2 protein] (PMID 25818598)
- CBR1 protein modified form inhibits the reaction [Lipopolysaccharides results in increased expression of TNF mRNA] (PMID 25818598)
- CBR1 protein modified form inhibits the reaction [Lipopolysaccharides results in increased phosphorylation of and results in increased degradation of NFKBIA protein] (PMID 25818598)
- CBR1 protein modified form inhibits the reaction [Lipopolysaccharides results in increased phosphorylation of MAPK1 protein] (PMID 25818598)
- CBR1 protein modified form inhibits the reaction [Lipopolysaccharides results in increased phosphorylation of MAPK3 protein] (PMID 25818598)
- CBR1 protein modified form inhibits the reaction [Lipopolysaccharides results in increased phosphorylation of MAPK8 protein] (PMID 25818598)
- CBR1 protein modified form inhibits the reaction [Lipopolysaccharides results in increased phosphorylation of MAPK9 protein] (PMID 25818598)
- CBR1 protein modified form inhibits the reaction [Lipopolysaccharides results in increased phosphorylation of RELA protein] (PMID 25818598)
- [S-(1,2-dichlorovinyl)cysteine co-treated with Lipopolysaccharides] results in increased expression of CBR3 mRNA (PMID 35811015)
- [NAT10 protein affects the susceptibility to Lipopolysaccharides] which affects the expression of CBX1 mRNA (PMID 35877022)
- [NAT10 protein affects the susceptibility to Lipopolysaccharides] which affects the expression of CBX4 mRNA (PMID 35877022)
- [S-(1,2-dichlorovinyl)cysteine affects the susceptibility to Lipopolysaccharides] which results in increased expression of CBX8 mRNA (PMID 35811015)
- [S-(1,2-dichlorovinyl)cysteine affects the susceptibility to Lipopolysaccharides] which results in increased expression of CBY3 mRNA (PMID 35811015)
- [S-(1,2-dichlorovinyl)cysteine co-treated with Lipopolysaccharides] results in increased expression of CBY3 mRNA (PMID 35811015)
- [S-(1,2-dichlorovinyl)cysteine affects the susceptibility to Lipopolysaccharides] which results in increased expression of CCDC112 mRNA (PMID 35811015)
- [S-(1,2-dichlorovinyl)cysteine affects the susceptibility to Lipopolysaccharides] which results in increased expression of CCDC121 mRNA (PMID 35811015)
- [S-(1,2-dichlorovinyl)cysteine affects the susceptibility to Lipopolysaccharides] which results in increased expression of CCDC125 mRNA (PMID 35811015)
- [S-(1,2-dichlorovinyl)cysteine affects the susceptibility to Lipopolysaccharides] which results in increased expression of CCDC134 mRNA (PMID 35811015)
- [S-(1,2-dichlorovinyl)cysteine affects the susceptibility to Lipopolysaccharides] which results in increased expression of CCDC141 mRNA (PMID 35811015)
- [S-(1,2-dichlorovinyl)cysteine co-treated with Lipopolysaccharides] results in increased expression of CCDC141 mRNA (PMID 35811015)
- [S-(1,2-dichlorovinyl)cysteine affects the susceptibility to Lipopolysaccharides] which results in increased expression of CCDC146 mRNA (PMID 35811015)
- [S-(1,2-dichlorovinyl)cysteine co-treated with Lipopolysaccharides] results in increased expression of CCDC146 mRNA (PMID 35811015)
- [S-(1,2-dichlorovinyl)cysteine affects the susceptibility to Lipopolysaccharides] which results in increased expression of CCDC170 mRNA (PMID 35811015)
- [S-(1,2-dichlorovinyl)cysteine co-treated with Lipopolysaccharides] results in decreased expression of CCDC170 mRNA (PMID 35811015)
- [S-(1,2-dichlorovinyl)cysteine affects the susceptibility to Lipopolysaccharides] which results in increased expression of CCDC171 mRNA (PMID 35811015)
- [S-(1,2-dichlorovinyl)cysteine co-treated with Lipopolysaccharides] results in decreased expression of CCDC177 mRNA (PMID 35811015)
- [S-(1,2-dichlorovinyl)cysteine affects the susceptibility to Lipopolysaccharides] which results in increased expression of CCDC181 mRNA (PMID 35811015)
- [S-(1,2-dichlorovinyl)cysteine co-treated with Lipopolysaccharides] results in increased expression of CCDC181 mRNA (PMID 35811015)
- S-(1,2-dichlorovinyl)cysteine inhibits the reaction [Lipopolysaccharides results in increased expression of CCDC184 mRNA] (PMID 35811015)
- [S-(1,2-dichlorovinyl)cysteine co-treated with Lipopolysaccharides] results in increased expression of CCDC185 mRNA (PMID 35811015)
- [S-(1,2-dichlorovinyl)cysteine affects the susceptibility to Lipopolysaccharides] which results in increased expression of CCDC190 mRNA (PMID 35811015)
- [S-(1,2-dichlorovinyl)cysteine affects the susceptibility to Lipopolysaccharides] which results in increased expression of CCDC194 mRNA (PMID 35811015)
- [S-(1,2-dichlorovinyl)cysteine affects the susceptibility to Lipopolysaccharides] which results in increased expression of CCDC27 mRNA (PMID 35811015)
- [S-(1,2-dichlorovinyl)cysteine affects the susceptibility to Lipopolysaccharides] which results in increased expression of CCDC3 mRNA (PMID 35811015)
- [S-(1,2-dichlorovinyl)cysteine co-treated with Lipopolysaccharides] results in decreased expression of CCDC3 mRNA (PMID 35811015)
- [S-(1,2-dichlorovinyl)cysteine affects the susceptibility to Lipopolysaccharides] which results in increased expression of CCDC38 mRNA (PMID 35811015)
- [S-(1,2-dichlorovinyl)cysteine co-treated with Lipopolysaccharides] results in increased expression of CCDC38 mRNA (PMID 35811015)
- [S-(1,2-dichlorovinyl)cysteine affects the susceptibility to Lipopolysaccharides] which results in increased expression of CCDC80 mRNA (PMID 35811015)
- [S-(1,2-dichlorovinyl)cysteine co-treated with Lipopolysaccharides] results in increased expression of CCDC80 mRNA (PMID 35811015)
- [S-(1,2-dichlorovinyl)cysteine affects the susceptibility to Lipopolysaccharides] which results in increased expression of CCDC85A mRNA (PMID 35811015)
- [S-(1,2-dichlorovinyl)cysteine co-treated with Lipopolysaccharides] results in increased expression of CCDC85A mRNA (PMID 35811015)
- [S-(1,2-dichlorovinyl)cysteine affects the susceptibility to Lipopolysaccharides] which results in increased expression of CCDC9B mRNA (PMID 35811015)
- 6-formylindolo(3,2-b)carbazole promotes the reaction [Lipopolysaccharides results in increased expression of CCL1 mRNA] (PMID 27783115)
- indole-3-carbinol promotes the reaction [Lipopolysaccharides results in increased expression of CCL1 mRNA] (PMID 27783115)
- [S-(1,2-dichlorovinyl)cysteine co-treated with Lipopolysaccharides] results in increased expression of CCL1 mRNA (PMID 35811015)
- S-(1,2-dichlorovinyl)cysteine inhibits the reaction [Lipopolysaccharides results in increased expression of CCL1 mRNA] (PMID 35811015)
- Tetrachlorodibenzodioxin promotes the reaction [Lipopolysaccharides results in increased expression of CCL1 mRNA] (PMID 27783115)
- coagulin-L inhibits the reaction [Lipopolysaccharides results in increased expression of CCL11 protein] (PMID 27568862)
- Dexamethasone inhibits the reaction [Lipopolysaccharides results in increased expression of CCL11 protein] (PMID 27568862)
- fexofenadine inhibits the reaction [Lipopolysaccharides results in increased expression of CCL11 mRNA] (PMID 15460210)
